Organism: Hahella chejuensis (strain KCTC 2396)

Sub-pathway: AMP from IMP
Step 1 of 2: Adenylosuccinate synthetase, gene purA (HCH_05377), UniProt Q2SBC8, EC 6.3.4.4
  IMP + L-aspartate + GTP = N(6)-(1,2-dicarboxyethyl)-AMP + GDP + phosphate + 2 H(+) [RHEA:15753]
  Cofactors: Mg(2+)
  Location: Cytoplasm
  Evidence for the pathway: by sequence model

Pathway: AMP biosynthesis via de novo pathway (purine metabolism) in Hahella chejuensis (strain KCTC 2396).
